Sewage
Homo sapiens, Comparative Toxicogenomics Database, MeSH D012722

Sewage results in increased activity of protein:
- AR (PMID 15101037)
